Clk1: innate immunity interactions
Curated in InnateDB. Organism: Mus musculus.

- Complex of 291 interactors (physical association; G3bp1 rna, Mug1 rna, Sepsecs rna, Kif24 rna, Rtn3 rna, Tmem210 rna, Bpifb5 rna, Bcas1 rna, Mamld1 rna, 4933411K16Rik rna, Mfge8 rna, Tead3 rna, Cope rna, P4htm rna, Dnttip1 rna, Rab11fip2 rna, Dnajc10 rna, Src rna, Fbxo28 rna, Fstl4 rna, Mrpl15 rna, Zc3h10 rna, Mob3b rna, Mt4 rna, Bdkrb1 rna, Hmox1 rna, 6030452D12Rik rna, Ubr3 rna, Ikbke rna, Ctnna1 rna, Dcaf7 rna, Kndc1 rna, Camk1g rna, Dcaf5 rna, Hira rna, Ranbp2 rna, Kpnb1 rna, Mink1 rna, BC025446 rna, 1700019G17Rik rna, Ddx17 rna, Taar9 rna, Pgf rna, Mapk8ip2 rna, Rps2 rna, Slc25a4 rna, Chid1 rna, Slc25a1 rna, Pycrl rna, Tmprss3 rna, Gm6460 rna, Draxin rna, Tnxb rna, Fus rna, Rangap1 rna, Stk17b rna, Gtpbp6 rna, Fgfr4 rna, Miox rna, 2310061C15Rik rna, Tnrc6c rna, Nlrc5 rna, Epn1 rna, Dlst rna, Neu1 rna, Asb13 rna, Rere rna, Luc7l2 rna, Srsf1 rna, Ccnc rna, Ebf4 rna, Chd4 rna, Mknk2 rna, Hadh rna, Scarf2 rna, 2310036O22Rik rna, Acsf2 rna, Cxcr4 rna, Ddi2 rna, Mtch2 rna, Zfp692 rna, Ifngr2 rna, March6 rna, Rundc3a rna, Snhg3 rna, Kpna2 rna, Sox15 rna, BC005537 rna, Hdac10 rna, Pcsk7 rna, Npm3 rna, Pfkl rna, Gabarap rna, Serpina10 rna, Ddx51 rna, Sdk2 rna, Csnk1g2 rna, Pi4ka rna, Rnf115 rna, Sumo3 rna, Gnpat rna, Masp2 rna, Tbrg4 rna, Vamp2 rna, Sdf2l1 rna, Alg9 rna, Cth rna, Parvg rna, Tssk5 rna, Sh3rf1 rna, Zranb2 rna, Sec24c rna, Recql5 rna, Psmd6 rna, Parl rna, Rsl24d1 rna, Rnf5 rna, Mdn1 rna, Rab4b rna, Rexo1 rna, Thumpd3 rna, Atp13a2 rna, Pou2af1 rna, Timm23 rna, Chd3 rna, Tmbim6 rna, Ifrd2 rna, Srsf5 rna, Gnas rna, Smg5 rna, Hnrnpab rna, Mal rna, Pex19 rna, Srpr rna, Rnf4 rna, Olfr1163 rna, Traf2 rna, Bap1 rna, Aspa rna, Shisa5 rna, Acaca rna, Ddx50 rna, Olfr684 rna, Rbx1 rna, Coq6 rna, Dtnb rna, Eif4g1 rna, Morc2a rna, Opn5 rna, Anapc2 rna, Lrrc33 rna, Rabggtb rna, Pdia6 rna, Tcf3 rna, Glt8d1 rna, Wdr61 rna, Inhbb rna, Adnp2 rna, Ilf3 rna, Ubp1 rna, Ranbp3 rna, R3hdm1 rna, Mcm7 rna, Xrn2 rna, Hiat1 rna, Mcm4 rna, Pa2g4 rna, P2rx4 rna, Dand5 rna, Slc29a1 rna, Elovl1 rna, Ccna2 rna, Rbm38 rna, Dtymk rna, Appbp2 rna, ORF61 rna, Mef2d rna, Mkrn1 rna, Tkt rna, Ddx49 rna, Dgkz rna, Amy1 rna, Nat10 rna, Ankzf1 rna, Cabin1 rna, Ptp4a2 rna, Lactb2 rna, Pml rna, Imp3 rna, Polr2d rna, Bst2 rna, Emd rna, 2010204K13Rik rna, D4Wsu53e rna, Lrrc71 rna, Rcl1 rna, Arhgap23 rna, Ahcy rna, Bhlhe40 rna, Cyb5r1 rna, Bag3 rna, Ivns1abp rna, Lphn1 rna, Ak2 rna, Spcs3 rna, Tug1 rna, Nedd8 rna, B4galt1 rna, Pitpnm2 rna, 2410001C21Rik rna, Actc1 rna, Rasal1 rna, Rnf123 rna, TDPOZ1 rna, 1300001I01Rik rna, Xrcc6bp1 rna, Rer1 rna, Cyb5b rna, Pcnp rna, Stmn1 rna, Nup62 rna, Gna11 rna, Ncapd2 rna, Dpp7 rna, Vipas39 rna, Arfgap1 rna, Cd72 rna, Mll2 rna, Klhdc2 rna, Mll3 rna, Rmnd1 rna, 2810008D09Rik rna, Wdr77 rna, Slc35c2 rna, Tlk2 rna, Pdcd6 rna, Irf3 rna, Rgl2 rna, Rrnad1 rna, Clk1 rna, BC005624 rna, Zcchc17 rna, Fermt3 rna, Dync1li1 rna, Ing4 rna, Ace rna, Mettl22 rna, Tef rna, Dnaja3 rna, Pafah1b3 rna, Pdcd11 rna, Atp2a1 rna, Sall1 rna, Ctsa rna, Atg4d rna, Rbm6 rna, Slc25a12 rna, Psmb7 rna, Dctn2 rna, Ino80 rna, Chtop rna, Fbxl3 rna, Bmi1 rna, Csnk1d rna, Arl1 rna, Clcn4-2 rna, Tuba3a rna, Oxct1 rna, Trim25 rna, Tbc1d23 rna, Pnp rna, Mbtd1 rna, Trim11 rna, Akt3 rna, Kif1c rna, Prpsap1 rna, Smap2 rna, Larp1 rna, Olfr456 rna, Supt4h1 rna, Spata2 rna, Uhrf1bp1l rna, Sae1 rna). rna immunoprecipitation, B cell, spleen, PMID 23553835
- Phosphorylation of PTPN1 by Clk1 (phosphorylation; Clk1 as enzyme, PTPN1 as enzyme target). in-gel kinase assay, PMID 10480872